Organism: Casuarius bennetti (Dwarf cassowary)

Member: Cytochrome c oxidase subunit 1, gene MT-CO1, UniProt O03521, EC 7.1.1.9
  4 Fe(II)-[cytochrome c] + O2 + 8 H(+)(in) => 4 Fe(III)-[cytochrome c] + 2 H2O + 4 H(+)(out) [RHEA:11436]
  Cofactors: heme, Cu cation
  Location: Mitochondrion inner membrane; Multi-pass membrane protein
  Evidence for the pathway: by similarity

Pathway: oxidative phosphorylation (energy metabolism) in Casuarius bennetti (Dwarf cassowary).
